PROC: pathway-derived functional interactions
Reactome functional interaction network. Organism: Homo sapiens.

- PROC acts on and is acted on by [activation, catalysis, same complex, shared input] FAM20C.
- PROC inhibits (-) [inhibition] F11, F13A1, F13B, GP1BA, GP1BB, GP5, GP9, VWF.
- PROC inhibits (-) and is acted on by [activation, inhibition] FGA, FGB, FGG.
- PROC is acted on by [activation, catalysis, inhibition] F5.
- PROC is acted on by [activation] FAM20A, PF4, PF4V1.
- PROC is acted on by [catalysis, same reaction] F2.
- PROC is acted on by [catalysis] FURIN, GGCX, THBD.
- PROC is functionally linked, without direction, to [catalysis, inhibition] F8.
- PROC is functionally linked, without direction, to [same complex, shared input] F2R, ITGAM, ITGB2, PROCR, PROS1, SERPINA5.
- PROC is functionally linked, without direction, to [same reaction] SERPINE2.